L-histidine biosynthesis in Rubrobacter xylanophilus (strain DSM 9941 / JCM 11954 / NBRC 16129 / PRD-1)

Class: Amino-acid biosynthesis

Sub-pathway: L-histidine from 5-phospho-alpha-D-ribose 1-diphosphate
Step 1 of 9: ATP phosphoribosyltransferase, gene hisG (Rxyl_1101), UniProt Q1AX11, EC 2.4.2.17
  1-(5-phospho-beta-D-ribosyl)-ATP + diphosphate = 5-phospho-alpha-D-ribose 1-diphosphate + ATP [RHEA:18473]
  Location: Cytoplasm
  Function: Catalyzes the condensation of ATP and 5-phosphoribose 1-diphosphate to form N'-(5'-phosphoribosyl)-ATP (PR-ATP). Has a crucial role in the pathway because the rate of histidine biosynthesis seems to be controlled primarily by regulation of HisG enzymatic activity.
  Evidence for the pathway: by sequence model
Step 1 of 9: ATP phosphoribosyltransferase regulatory subunit, gene hisZ (Rxyl_1100), UniProt Q1AX12
  Location: Cytoplasm
  Function: Required for the first step of histidine biosynthesis. May allow the feedback regulation of ATP phosphoribosyltransferase activity by histidine.
  Evidence for the pathway: by sequence model
Step 4 of 9: 1-(5-phosphoribosyl)-5-[(5-phosphoribosylamino)methylideneamino] imidazole-4-carboxamide isomerase, gene hisA (Rxyl_1105), UniProt Q1AX07, EC 5.3.1.16
  1-(5-phospho-beta-D-ribosyl)-5-[(5-phospho-beta-D-ribosylamino)methylideneamino]imidazole-4-carboxamide = 5-[(5-phospho-1-deoxy-D-ribulos-1-ylimino)methylamino]-1-(5-phospho-beta-D-ribosyl)imidazole-4-carboxamide [RHEA:15469]
  Location: Cytoplasm
  Evidence for the pathway: by sequence model
Step 6 of 9: Imidazoleglycerol-phosphate dehydratase, gene hisB (Rxyl_1103), UniProt Q1AX09, EC 4.2.1.19
  D-erythro-1-(imidazol-4-yl)glycerol 3-phosphate = 3-(imidazol-4-yl)-2-oxopropyl phosphate + H2O [RHEA:11040]
  Location: Cytoplasm
  Evidence for the pathway: by sequence model
Step 7 of 9: Histidinol-phosphate aminotransferase, gene hisC (Rxyl_0726), UniProt Q1AY33, EC 2.6.1.9
  L-histidinol phosphate + 2-oxoglutarate = 3-(imidazol-4-yl)-2-oxopropyl phosphate + L-glutamate [RHEA:23744]
  Cofactors: pyridoxal 5'-phosphate
  Evidence for the pathway: by sequence model
